Relations between molecules in a Homo sapiens pathway from PathBank.
These relations were computed from reaction records, so a cited paper may support only one of the underlying steps.

- ACLY catalyses a step that precedes the step catalysed by ACACA [PMID 1371749, 2295639, 7732023, 9099716, 10677481, 16854592 and 15 more].
- MDH1 catalyses a step that precedes the step catalysed by ME1 [PMID 1935931, 1993674, 2775751, 3052244, 6625603, 7757881 and 10 more].
- ME1 catalyses a step that precedes the step catalysed by NQO1.
- NQO1 catalyses a step that precedes the step catalysed by ME1.
- acetyl-CoA is consumed under control of ACACA, CS.
- malate(2-) is consumed under control of ME1.
- FAD is consumed under control of SDHA, SDHB, SDHC, SDHD [PMID 6945861].
- oxaloacetate(2-) is consumed under control of CS [PMID 106132, 6824331, 9792662, 9809442, 25537779, 28887308 and 1 more]; MDH1 [PMID 2775751, 3052244, 6625603, 15565635, 22971926, 31538237 and 2 more].
- citrate(3-) is consumed under control of ACLY [PMID 2295639, 22718913].
- NADP(+) is consumed under control of NQO1.
- acetyl-CoA is used to produce citrate(3-), malonyl-CoA.
- malonyl-CoA is used to produce fatty acid.
- malate(2-) is used to produce pyruvic acid.
- FAD is used to produce FADH2.
- oxaloacetate(2-) is used to produce malate(2-); citrate(3-) [PMID 6824331, 9792662, 9809442, 25537779, 28887308, 34548590].
- citrate(3-) is used to produce acetyl-CoA, oxaloacetate(2-).
- NADP(+) is used to produce NADPH, pyruvic acid.
- ACACA controls production of malonyl-CoA.
- ACLY controls production of acetyl-CoA.
- CS controls production of citrate(3-) [PMID 106132, 6824331, 9792662, 9809442, 9933076, 16006620 and 3 more].
- MDH1 controls production of malate(2-).
- ME1 controls production of pyruvic acid.
- NQO1 controls production of NADPH.
- Each of SDHA, SDHB, SDHC, SDHD controls production of FADH2.
- acetyl-CoA reacts with oxaloacetate(2-).
- SLC25A1 controls transport of the chemical citrate(3-).
- Found in complexes with one another: SDHA, SDHB, SDHC, SDHD [PMID 11803021, 14681455, 30030361].
- Found in complexes with one another: CD14, LY96, TLR4 [PMID 12360211, 14609719, 14681455, 19252480, 33576548, 34180006].
- Found in complexes with one another: CHUK, IKBKB, IKBKG [PMID 9346485, 9751059, 9751060, 10893415, 11057907, 11971985 and 10 more].
- Found in complexes with one another: MYD88, TIRAP, TRAF6 [PMID 12217523, 12620219].
- Found in complexes with one another: NFKB1, NFKBIA, RELA [PMID 9135156, 9556555, 9738011, 9751059, 11973130, 12620219 and 6 more].
- CD14 interacts with CHUK, IKBKB, IKBKG, MYD88, TIRAP, TRAF6.
- CHUK interacts with LY96, TLR4; NFKB1 [PMID 10469655, 11976329, 14743216, 25609649, 35271311]; NFKBIA [PMID 9244310, 9252186, 9346485, 9520446, 9689078, 9721103 and 51 more]; RELA [PMID 8246997, 12842894, 14743216, 15489227, 15494311, 15808510 and 9 more].
- IKBKB interacts with LY96, TLR4; NFKB1 [PMID 10469655, 11158290, 11976329, 14743216, 22536447, 25241761 and 2 more]; NFKBIA [PMID 9346485, 9520446, 9689078, 9721103, 9751059, 9891086 and 63 more]; RELA [PMID 10521409, 12842894, 14743216, 15489227, 15494311, 16046471 and 7 more].
- IKBKG interacts with LY96; NFKB1 [PMID 14743216, 15043934, 25609649, 27609421, 35140242, 35271311]; NFKBIA [PMID 11064457, 11830587, 14743216, 15218148, 15670770, 15749833 and 18 more]; RELA [PMID 14743216, 18519641, 35271311, 36398858]; TLR4 [PMID 19898473].
- LY96 interacts with MYD88, TIRAP, TRAF6.
- MYD88 interacts with TLR4 [PMID 10952994, 12646618, 15107846, 15728506, 17126326, 17258210 and 6 more].
- NFKB1 interacts with NFKBIA [PMID 7739549, 7891711, 8631829, 8887676, 9135156, 9426183 and 30 more]; RELA [PMID 2050119, 8139561, 8255759, 8413211, 8798655, 9250404 and 49 more].
- TIRAP interacts with TLR4 [PMID 11526399, 11544529, 17258210, 18221795, 20048342, 21829704 and 1 more].
- TLR4 interacts with TRAF6 [PMID 18634786, 19898473, 21911421, 35463988].

Genes (23): ACACA, ACLY, CD14, CHUK, CS, IKBKB, IKBKG, LY96, MDH1, ME1, MYD88, NFKB1, NFKBIA, NQO1, RELA, SDHA, SDHB, SDHC, SDHD, SLC25A1, TIRAP, TLR4, TRAF6
Small molecules (11): FAD; FADH2; NADP(+); NADPH; acetyl-CoA; citrate(3-); fatty acid; malate(2-); malonyl-CoA; oxaloacetate(2-); pyruvic acid

Pathway: LPS and Citrate Signaling and Inflammation